alpha-L-Fuc-(1->2)-beta-D-Gal-(1->3)-beta-D-GalNAc-(1->4)-alpha-D-Gal-(1->3)-alpha-D-GalNAc-PP-Und (cpd47457) in ModelSEED biochemistry

formula C89H146N2O31P2, charge -2, mass 1802.075; SMILES CC(=O)N[C@H]1[C@@H](OP(=O)([O-])OP(=O)([O-])OC/C=C(/C)CC/C=C(/C)CC/C=C(/C)CC/C=C(/C)CC/C=C(/C)CC/C=C(/C)CC/C=C(/C)CC/C=C(/C)CC/C=C(\C)CC/C=C(\C)CCC=C(C)C)O[C@H](CO)[C@H](O)[C@@H]1O[C@H]1O[C@H](CO)[C@H](O[C@@H]2O[C@H](CO)[C@H](O)[C@H](O[C@@H]3O[C@H](CO)[C@H](O)[C@H](O)[C@H]3O[C@@H]3O[C@@H](C)[C@@H](O)[C@@H](O)[C@@H]3O)[C@H]2NC(C)=O)[C@H](O)[C@H]1O; InChIKey GCLNXZJRNHJXAB-QFGJRRMHSA-L

Synonyms: alpha-L-fucosyl-(1->2)-beta-D-galactosyl-(1->3)-N-acetyl-beta-D-galactosaminyl-(1->4)-alpha-D-galactosyl-(1->3)-N-acetyl-alpha-D-galactosaminyl-diphospho-ditrans,octacis-undecaprenol

MetaCyc CPD-24112

Formed in:
- GDP-beta-L-fucose + beta-D-Gal-(1->3)-beta-D-GalNAc-(1->4)-alpha-D-Gal-(1->3)-alpha-D-GalNAc-PP-Und <=> GDP + H+ + alpha-L-Fuc-(1->2)-beta-D-Gal-(1->3)-beta-D-GalNAc-(1->4)-alpha-D-Gal-(1->3)-alpha-D-GalNAc-PP-Und (rxn57942)
- H+ [outside] + alpha-L-Fuc-(1->2)-beta-D-Gal-(1->3)-beta-D-GalNAc-(1->4)-alpha-D-Gal-(1->3)-alpha-D-GalNAc-PP-Und [inside] <=> H+ [inside] + alpha-L-Fuc-(1->2)-beta-D-Gal-(1->3)-beta-D-GalNAc-(1->4)-alpha-D-Gal-(1->3)-alpha-D-GalNAc-PP-Und [outside] (rxn59288)
Consumed in:
- 2 alpha-L-Fuc-(1->2)-beta-D-Gal-(1->3)-beta-D-GalNAc-(1->4)-alpha-D-Gal-(1->3)-alpha-D-GalNAc-PP-Und <=> H+ + Bactoprenyl diphosphate + Escherichia coli serotype O:128 O antigen (rxn59545)